Organism: Methanococcus maripaludis (Methanococcus deltae)

Sub-pathway: 5,10-methenyl-5,6,7,8-tetrahydromethanopterin from CO(2)
Step 1 of 3: Tungsten-containing formylmethanofuran dehydrogenase 2 subunit C, gene fwdC, UniProt P0CW42, EC 1.2.7.12
  N-formylmethanofuran + 2 oxidized [2Fe-2S]-[ferredoxin] + H2O = methanofuran + 2 reduced [2Fe-2S]-[ferredoxin] + CO2 + H(+) [RHEA:19841]

Pathway: methanogenesis from CO(2) (one-carbon metabolism) in Methanococcus maripaludis (Methanococcus deltae).
